Male infertility
Organism: Homo sapiens. WikiPathways WP4673.
Classified as: sperm; disease pathway; male infertility

Pathway(s) of genes involved in male infertility. The list of genes is derived from Krausz *et al.* and can be sorted in general (common) cell function, endocrine function and specific spermatogenic function.

How the pathway is wired (the order is not curated; it follows the arrows of the diagram):
1. (DAZ3, DAZ1, DAZ4, DAZ2) binds interacts with different proteins that conctrol the translation of mRNAs of spermatogenesis associated proteins (PMID 30054974)
2. DAZL -> DAZL (transcription/translation) (inhibited by Gentamicin, Amoxicillin; PMID 29925282)
3. DAZL modifies DDX4 (PMID 16278232)
4. DAZL binds PRM2 (PMID 16278232)
5. DDX4 -> DDX4 (transcription/translation) (requires DAZL)
6. PRM2 -> PRM2 (transcription/translation) (requires DAZL)
7. PRM1 -> PRM1 (transcription/translation) (stimulated by YBX2; PMID 10100484)
8. PRM1 binds DNA
9. H2BFWT (H2BW1) binds DNA
10. PRM2 -> PRM2 (transcription/translation) (stimulated by YBX2; PMID 10100484)
11. PRM2 binds DNA
12. HIST1H4A (H4C1) + Butyryl-CoA modifies HIST1H4A (H4C1) + Coenzyme A (catalysed by CREBBP, EP300; PMID 17267393)
13. PRM3 binds DNA
14. CCNA1 -> CCNA1 (transcription/translation) (stimulated by BRDT; PMID 22922464)
15. BRDT binds HIST1H4A (H4C1) (stimulated by HIST1H4A (H4C1); this step inhibits Sperm specific gene expression; PMID 27105113)
16. BRDT binds CCNT1:CCNK:CDK9:CCNT2 complex (this step stimulates Sperm specific gene expression; PMID 22922464)
17. SEMG1 binds SEMG1:CLU:LTF:EPPIN complex (PMID 21936831)
18. PRMT6 inhibits THBS1 (PMID 19509293)
19. PRMT6 stimulates MMP2 (PMID 23380452)
20. PRMT6 stimulates MMP9 (PMID 23380452)
21. HIST3H3 (H3-4) modifies HIST3H3 (H3-4) (catalysed by PRMT6; PMID 16600869)
22. HIST1H4A (H4C1) modifies HIST1H4A (H4C1) (catalysed by PRMT6; PMID 23380452)
23. HMGA1 modifies HMGA1 (catalysed by PRMT6; PMID 23380452)
24. POLB modifies POLB (catalysed by PRMT6; PMID 16600869)
25. DNA synapsed chromosome axis (HORMAD1:HORMAD2 complex) leads to DNA synapsed chromosome axis (catalysed by TRIP13; PMID 19851446)
26. DNA synapsed chromosome axis (HORMAD1:HORMAD2 complex) leads to HORMAD1 (catalysed by TRIP13; PMID 19851446)
27. DNA synapsed chromosome axis (HORMAD1:HORMAD2 complex) leads to HORMAD2 (catalysed by TRIP13; PMID 19851446)
28. MOV10L1 modifies piRNA precursor (PMID 25762440)
29. piRNA precursor leads to piRNA
30. piRNA leads to PIWIL; piRNA
31. PIWIL; piRNA inhibits retrotransposons (PMID 29286006, 15817569)
32. PIWIL1 modifies piRNA (PMID 29286006, 14615802)
33. PIWIL2 modifies piRNA (PMID 29286006, 14615802)
34. PIWIL3 modifies piRNA (PMID 29286006, 14615802)
35. CTCFL -> CTCFL (transcription/translation) (stimulated by PRDM9; PMID 29072575)
36. PIWIL4 modifies piRNA (PMID 29286006, 14615802)
37. PRDM9 binds SPO11 (PMID 29072575, 16838012)
38. PRDM9 binds CXXC1 (PMID 29072575)
39. PRDM9 binds PRDM9 (PMID 29072575)
40. CXXC1 binds CCDC36 (IHO1) (PMID 28527011)
41. CCDC36 (IHO1) leads to HORMAD1 (PMID 28527011)
42. HORMAD1 leads to CCDC36 (IHO1) (PMID 28527011)
43. VCX -> VCX (transcription/translation) (stimulated by PRDM9; PMID 29072575)
44. NANOS1 -> NANOS1 (transcription/translation) (requires DND1; PMID 28870987)
45. NANOS1 binds DDX20 (PMID 21800163)
46. PUM2 binds DDX20 (PMID 21800163)

Also drawn, without a connecting line: BRDT; AR; ABCB1; NFE2L2; DAZL; ESR1; ABLIM1; NOS1; EPPIN; ESR2; AHR; NOS2; H2BFWT (H2BW1); INSR; AHRR; NOS3; HORMAD1; MSMB; APOB; NQO1; HORMAD2; SRD5A2; ARNTL (BMAL1); OR2W3; MOV10L1; ATM; PACRG; NANOS1; BCL2; PARP1; PIWIL1; BHMT; PEMT; PIWIL2; BRCA2; PEX10; PIWIL3; CAT; PMS2; PIWIL4; CDC42BPA; POLG; PRDM9; CHD2; PON1; PRM1; CLOCK; PON2; PRM2; CRISP2; PSAT1; PRMT6; CYP1A1; RAG1; REC8; CYP17A1; RFC1; SEPTIN12; CYP26B1; RGS9; SPATA17; ERCC1; SHMT1; SPO11; ERCC2; SIRPA; STRA8; EPSTI1; SIRPG; TEX15; ETV5; SLC16A7; TSSK4; FAS; SLC46A1; TSSK6; FASLG; SOD2; UBE2B; FOLH1; SOD3; YBX2; GNAO1; SOX5; GPX1; TAS2R38; HLA-DRA; TCN2; KLK2; TMEM132E; LIG4; TNF; LRWD1; UBD; MAS1L; UBR2; MDM2; USP26; MLH1; USP8; MLH3; XPC; MSH4; XRCC2; MSH5; XRCC3; MTHFD1; XRCC4; MTHFR; XRCC5; MTR; KDM3A; MTRR; LOC203413

Members (145): SEPTIN12, ABCB1, ABLIM1, AHR, AHRR, APOB, AR, BMAL1, ATM, BCL2, BHMT, BRCA2, CAT, CDC42BPA, CHD2, CLOCK, CRISP2, CYP17A1, CYP1A1, CYP26B1, DAZL, EPPIN, EPSTI1, ERCC1, ERCC2, ESR1, ESR2, ETV5, FAS, FASLG, FOLH1, GNAO1, GPX1, H2BW1, HLA-DRA, HORMAD1, HORMAD2, INSR, KLK2, LIG4, LRWD1, MAS1L, MDM2, MLH1, MLH3, MOV10L1, MSH4, MSH5, MSMB, MTHFD1, MTHFR, MTR, MTRR, NANOS1, NFE2L2, NOS1, NOS2, NOS3, NQO1, OR2W3, PACRG, PARP1, PEMT, PEX10, PIWIL1, PIWIL2, PIWIL3, PIWIL4, PMS2, POLG, PON1, PON2, PRDM9, PRM1, PRM2, PRMT6, PSAT1, RAG1, REC8, RFC1, RGS9, SHMT1, SIRPA, SIRPG, SLC16A7, SOD2, SOD3, SOX5, SPATA17, SPO11, SRD5A2, STRA8, TAS2R38, TCN2, TEX15, TMEM132E, TNF, TSSK4, TSSK6, UBD, UBE2B, UBR2, USP26, USP8, XPC, XRCC2, XRCC3, XRCC4, XRCC5, YBX2, POLB, SLC46A1, PRM3, DND1, DAZ3, MMP2, CREBBP, KDM3A, CCNT1, CCNK, DAZ1, CDK9, DDX4, H4C1, PUM2, SEMG1, DAZ4, VCX, IHO1, CCNT2, CCNA1, CTCFL, DAZ2, AGO2, CLU, THBS1, LTF, CXXC1, H3-4, DDX20, TRIP13, EP300, HMGA1, BRDT, MMP9

Compounds: Coenzyme A (HMDB0001423), Amoxicillin (HMDB0015193), Butyryl-CoA (CHEBI:15517), Gentamicin (CHEBI:17833)

Diagram labels: Pathways of genes involved in specific spermatogenic function; common cell function; Specific spermatogenic function; Endocrine function; DAZL; BRDT; H2BFWT a sperm cell specific histone; 1. Butyrylation of H4 by EP300 or CREBBP 2. Stimulates binding of butyrylated H4 to BRDT 3. Compelex of H4(Bu) and BRDT inhibits sperm cell development specific genes; PRM1-3 sperm specific histone like proteins; PRMT6; EPPIN; P-TEFb complex; HORMAD1 and HORMAD2; MOV10L1 binds piRNA precursors, unwinds them for further processing; REC8; PIWIL 1-4; PRDM9; NANOS1; microRNP 15S particle RNA-Induced Silencing Complex
Notes on components:
- SLC46A1: also known as PCFT1
- LOC203413: Locus without annotation yet
- KDM3A: Alternative name JMJD1A, in the article faulty as JMJDIA
- DDX4: MVH (mouse vasa homolog) - human VASA gene - DDX4 gene symbol
References:
- Kalmykova AI et al. (2005) Argonaute protein PIWI controls mobilization of retrotransposons in the Drosophila male germline. Nucleic Acids Res. PMID 15817569
- Krausz C et al. (2015) Genetics of male infertility: from research to clinic. Reproduction. PMID 26447148
- Aguero T et al. (2017) Maternal Dead-end 1 promotes translation ofnanos1by binding the eIF3 complex. Development. PMID 28870987
- Chen Y et al. (2007) Lysine propionylation and butyrylation are novel post-translational modifications in histones. Mol Cell Proteomics. PMID 17267393
- Imai Y et al. (2017) The PRDM9 KRAB domain is required for meiosis and involved in protein interactions. Chromosoma. PMID 28527011
- Paasch U et al. (2011) Identification of increased amounts of eppin protein complex components in sperm cells of diabetic and obese individuals by difference gel electrophoresis. Mol Cell Proteomics. PMID 21525168
- Hashemi MS et al. (2018) Among seven testis-specific molecular markers, SPEM1 appears to have a significant clinical value for prediction of sperm retrieval in azoospermic men. Andrology. PMID 30054974
- Wojtasz L et al. (2009) Mouse HORMAD1 and HORMAD2, two conserved meiotic chromosomal proteins, are depleted from synapsed chromosome axes with the help of TRIP13 AAA-ATPase. PLoS Genet. PMID 19851446
- Altemose N et al. (2017) A map of human PRDM9 binding provides evidence for novel behaviors of PRDM9 and other zinc-finger proteins in meiosis. Elife. PMID 29072575
- O'Rand MG et al. (2011) Functional studies of eppin. Biochem Soc Trans. PMID 21936831
- Neale MJ et al. (2006) Clarifying the mechanics of DNA strand exchange in meiotic recombination. Nature. PMID 16838012
- Tekur S et al. (1999) Contrin, the human homologue of a germ-cell Y-box-binding protein: cloning, expression, and chromosomal localization. J Androl. PMID 10100484
- El-Andaloussi N et al. (2006) Arginine methylation regulates DNA polymerase beta. Mol Cell. PMID 16600869
- Yan KS et al. (2003) Structure and conserved RNA binding of the PAZ domain. Nature. PMID 14615802
- Ginter-Matuszewska B et al. (2011) NANOS1 and PUMILIO2 bind microRNA biogenesis factor GEMIN3, within chromatoid body in human germ cells. Histochem Cell Biol. PMID 21800163
- Karaman M et al. (2018) Amoxicillin and gentamicin antibiotics treatment adversely influence the fertility and morphology through decreasing the Dazl gene expression level and increasing the oxidative stress. Arch Physiol Biochem. PMID 29925282
- Michaud-Levesque J et al. (2009) Thrombospondin-1 is a transcriptional repression target of PRMT6. J Biol Chem. PMID 19509293
- Reynolds N et al. (2005) Dazl binds in vivo to specific transcripts and can regulate the pre-meiotic translation of Mvh in germ cells. Hum Mol Genet. PMID 16278232
- Giebler M et al. (2018) AlteredPIWI-LIKE 1andPIWI-LIKE 2mRNA expression in ejaculated spermatozoa of men with impaired sperm characteristics. Asian J Androl. PMID 29286006
- Goudarzi A et al. (2016) Dynamic Competing Histone H4 K5K8 Acetylation and Butyrylation Are Hallmarks of Highly Active Gene Promoters. Mol Cell. PMID 27105113
- Vourekas A et al. (2015) The RNA helicase MOV10L1 binds piRNA precursors to initiate piRNA processing. Genes Dev. PMID 25762440
- Gaucher J et al. (2012) Bromodomain-dependent stage-specific male genomeprogramming by Brdt. EMBO J. PMID 22922464
- Kim NH et al. (2013) PRMT6 overexpression upregulates TSP-1 and downregulates MMPs: its implication in motility and invasion. Biochem Biophys Res Commun. PMID 23380452